# Tbx20-Tle1 repressor complex

Organism: Mus musculus
Source: CORUM
Cell line: embryonic heart
Purification: coimmunoprecipitation
Reference: PMID 24024827

This demonstrates that Tbx20 assembles a TLE repressor complex in the embryonic heart at the time at which Tbx20 functions in cardiacdevelopment.

Subunits (2):
- Tbx20 (T-box 20): T-box transcription factor TBX20
- Tle1 (transducin-like enhancer of split 1): Transducin-like enhancer protein 1

Functions: negative regulation of transcription, DNA-templated; heart development
